Tenm3 (MGI:MGI:1345183)
GO-CAM causal activity model. Organism: Mus musculus.

Annotated activities:
- Tenm3 has identical protein binding; input Tenm3 [physical interaction: PMID 12000766]
- Tenm3 has protein binding; input Adgrl3 [physical interaction: PMID 29414938]
- Tenm3 has protein binding; input Tenm2 [physical interaction: PMID 12000766]
Other statements:
- Tenm3 (located in plasma membrane) [sequence similarity: PMID 10625539]